Pathway figure: IPA protein interaction network analysis
Paper: Complementary PTM Profiling of Drug Response in Human Gastric Carcinoma by Immunoaffinity and IMAC Methods with Total Proteome Analysis. Matthew P. Stokes, et al. Proteomes. 2015 Sep;3(3):160-183. PMC5217380, F6

Caption: IPA protein interaction network analysis. The phosphoproteomic data from IMAC and antibody enrichments was combined and analyzed by Ingenuity Pathway Analysis (IPA) software. (A) Phosphoproteomic data mapped onto the IPA canonical network Molecular Mechanisms of Cancer for SU11274 (left) and staurosporine (right) treatments. Protein nodes highlighted in violet and/or grey were identified in the study. Proteins are color-coded with peptides that changed >2.5-fold up (green), down >2.5-fold (red), or both up and down >2.5-fold (yellow) with the indicated treatment. (B) IPA analysis was also run for each treatment including only proteins with peptides that changed >2.5-fold. Examples of networks generated de novo by IPA for SU11274 (left) and staurosporine (right) treatments are shown and color-coded as in A.
